EC 3.4.11.1: leucyl aminopeptidase (BRENDA) (part 1 of 19)
Reaction: release of an N-terminal amino acid, Xaa-/-Yaa-, in which Xaa is preferably Leu, but may be other amino acids including Pro although not Arg or Lys, and Yaa may be Pro. Amino acid amides and methyl esters are also readily hydrolysed, but rates on arylamides are exceedingly low
Class: Hydrolases > Acting on peptide bonds (peptidases) > Aminopeptidases
Synonyms: A-LAP, adipocyte-derived leucine aminopeptidase, Aminopeptidase, aminopeptidase A, Aminopeptidase A/I, aminopeptidase I, aminopeptidase II, Aminopeptidase III, aminopeptidase LAP2, aminopeptidase N, AP 28, AP 56, APDkam589, APN, b/LAP, bovine lens/leucine aminopeptidase, cathepsin III, CsLAP1, CsLAP2, cysteinyl-glycine hydrolysing activity, cysteinylglycine-hydrolysing activity, cytosol aminopeptidase, DR57, EC 3.4.1.1, endoplasmic reticulum aminopeptidase, ER-aminopeptidase-1, ERAP, ERAP1, ERAP2, FgLAP, FrvX, FTBL protein, FTBL proteins, HSA, L-leucine aminopeptidase, la, LAP, LAP yspII, LAP-A, LAP-N, LAP2, LapA, LAPc, LeuAP, leucinamide aminopeptidase, leucinaminopeptidase, leucine amino peptidase, leucine aminopeptidase, leucine aminopeptidase 2, leucine aminopeptidase A, leucine aminopeptidase LAP-N, leucine aminopeptidase N, leucine aminopeptidase,, leucine aminopeptidase-A, Leucyl aminopeptidase, leucyl aminopeptidase (animal), leucyl aminopeptidase (plant), leucyl aminopeptidase yspII, leucyl peptidase, leucylpeptidase, M17 leucine aminopeptidase, M17 leucyl aminopeptidase, M42 aminopeptidase, major leucyl aminopeptidase, More, PaAP, PepA, PepA peptidase A, PepB, peptidase B, peptidase II, peptidase S, pepZ, PfLAP, PH1527, PhTET2, PILS-AP, PILSAP, Placental leucine aminopeptidase, PLAP, proline aminopeptidase, Prolyl aminopeptidase, proteins, specific or class, FTBL, puromycin insensitive leucyl-specific aminopeptidase, puromycin-insensitive leucine specific aminopeptidase, puromycin-insensitive leucyl-specific aminopeptidase, rLAP, rMHJ_0461, XoLAP
BRENDA pathways: glutathione metabolism
KEGG pathways: Glutathione metabolism
MetaCyc pathways: gamma-glutamyl cycle; glutathione degradation (DUG pathway)

Protein:
- Bos taurus, Brassica sp., Homo sapiens, Oryctolagus cuniculus, Proteus vulgaris, Rattus norvegicus, trout, Vibrio proteolyticus, Acinetobacter calcoaceticus, Legionella pneumophila, Streptomyces rimosus, Sus scrofa, Lactobacillus acidophilus, Brevibacterium linens, Aspergillus oryzae, Saccharomyces cerevisiae, Arachis hypogaea, Arabidopsis thaliana, Solanum lycopersicum, Lingulodinium polyedra, Schistosoma mansoni, Fasciola hepatica, Escherichia coli, Streptomyces hygroscopicus, Cannabis sativa, Mus musculus, Sparus aurata, Hordeum vulgare, Solanum tuberosum, Spinacia oleracea, Encephalitozoon cuniculi, Encephalitozoon hellem, Nerium oleander, Setaria cervi, Dicentrarchus labrax, Gadus morhua, Hippoglossus hippoglossus, Gallus gallus, Melissa officinalis, Morimus funereus, Thunnus orientalis, Plasmodium falciparum, Plasmodium falciparum M17, Stolephorus indicus, Toxoplasma gondii, Toxoplasma gondii RH, Aspergillus oryzae LL1, Aspergillus oryzae RIB 40, Lactococcus lactis subsp. lactis, Eisenia fetida, Helicobacter pylori, Staphylococcus aureus, Burkholderia pseudomallei, Burkholderia pseudomallei NCTC 13178, Fasciola gigantica, Danio rerio, Telchin licus licus, Rattus norvegicus Wistar [Ogata 1996, Delange 1971, Appel 1974, Prescott 1976, Ludewig 1987, Lauffart 1988, Conlan 1986, Kohno 1986, Vitale 1986, Kohno 1985, Andersson 1985, Taylor 1984, Harris 1992, Machuga 1984, Taylor 1982, Taylor 1981, Van Loon-Klaassen 1980, Foissy 1978, Nakadai 1973a, Nakadai 1973b, Stuart 1996, Nakadai 1973c, Nakadai 1977, Hanson 1976, Mikkonen 1992]
- further papers [Cherry 1973, Jones 1972, Himmelhoch 1970, Hanson 1967, Kretschmer 1968a, Kretschmer 1968b, Hanson 1965, Kretschmer 1965, Bartling 1994, Kim 1993a, Straeter 1995, Gu 1999, Kim 1993b, Burley 1991, Kam 1990, Sankievicz 1999, Kumagai 1991, Xu 1990, Acosta 1998, Gibson 1991, Jösch 2003, Erhardt 2002, Gu 2000, Hattori 2000, Karadzic 2002]
- further papers [Grembecka 2003, Mitsui 2004, Hattori 2004, Arima 2000, Yamazaki 2004, Dopido 2004, Goto 2006, Harata 2006, Straeter 2004a, Straeter 2004b, Walling 2004, Abouel-Nour 2005, Millership 2002, Syros 2005, Pokharel 2008, Witek 2007, Tibaldi 2006, Kvale 2007, Albrecht 2006, Rueda 2007, Korenova 2007, Bozic 2008, Parra 2007, Abe 2006, Suzuki 2007]
- further papers [Shin 2008, Skinner-Adams 2007, Siringan 2006, Zhao 2006, Jung 2006, Tholander 2007, Kawai 2009, Alasbahi 2008, Huang 2009, Maric 2009, Laslo 2009, Jia 2010, Lin 2010, Yoon 2011, Matsushita-Morita 2011, Ye 2011, Georgiadou 2010, Waditee-Sirisattha 2011, Chen 2011, Maggioli 2011, Modak 2013, Carroll 2013, Liew 2013, Changklungmoa 2012, Hernandez-Moreno 2015]
- further papers [Carroll 2012, Changklungmoa 2013, Park 2014, Fang 2019, Maggioli 2018, Valencia 2014, Shevchenko 2016]
- 4 enzyme forms; Morimus funereus [Bozic 2003]
- 4-week-old male Balb/cA mice; Mus musculus [Hsu 2006]
- 69-V; Acinetobacter calcoaceticus, Acinetobacter calcoaceticus 69-V [Fricke 1993]
- ATCC 12633; Pseudomonas putida [Van den Tweel 1993]
- L. cvs. Malviya-36 and Pant-12; Oryza sativa [Mishra 2006]
- LAP-A, encoded by genes LAP-A1 and LAP-A2; Solanum lycopersicum [Walling 2004]
- N2; Bacillus sp. (in: Bacteria), Bacillus sp. (in: Bacteria) N2 [Lee 1998]
- PAO1; Pseudomonas aeruginosa [Fricke 1993, Jensch 1997]
- Pacific oyster, constitutive gene expression; Crassostrea gigas [Donald 2003]
- SA1; Vibrio sp., Vibrio sp. SA1 [Wiersma 1978]
- Wistar strain; Rattus norvegicus, Rattus norvegicus Wistar [Mishra 2006]
- cabbage; Brassica sp. [Walling 2004]
- clone D10 of isolate FC27; Plasmodium falciparum [Gardiner 2006]
- cv. Hayward; Actinidia deliciosa [Premarathne 2010]
- cv. Kennebec; Solanum tuberosum [Vujcic 2010]
- filarial parasite worm, from peritoneal folds of Indian buffalo; Setaria cervi [Pokharel 2006]
- hen; Gallus gallus [Ichishima 1989]
- hog; Sus scrofa [Delange 1971, Appel 1974, Oettgen 1985, Ledeme 1981, Light 1972, Himmelhoch 1969, Hanson 1967]
- human body louse; Pediculus humanus corporis [Ochanda 2000]
- hyperthermophilic bacterium contains a highly thermostable enzyme; Aquifex aeolicus [Khan 2000]
- ixodid tick; Haemaphysalis longicornis [Hatta 2010]
- ixodid tick, parthenogenetic Okayama strain; Haemaphysalis longicornis, Haemaphysalis longicornis Okayama [Hatta 2009]
- kidney bean; Phaseolus vulgaris [Mikkonen 1992, Walling 2004]
- other strains show low enzyme activity; Aspergillus oryzae, Aspergillus oryzae NRRL 6270 [Nampoothiri 2005]
- patients with duodenal ulcer; Homo sapiens [Fernandes 2006]
- rabbitfish; Siganus fuscescens [Shibata 2005]
- red sea bream; Pagrus major [Wu 2008]
- strains Habs serotype 1, FRD2 and PAO1; Pseudomonas aeruginosa [Cahan 2001]
- strains NRRL 1988 and NRRL 6271, other strains show low enzyme activity; Aspergillus sojae [Nampoothiri 2005]
- synthetic construct; Schistosoma mansoni [McCarthy 2004]
- three isozymes LAP1, LAP2, and LAP3; Hordeum vulgare [Ogiwara 2005]
- with acute HCV infection; Pan troglodytes [Shin 2008]
- wound-induced enzyme; Solanum lycopersicum [Gu 2000]

References:
[Ogata 1996] Ogata, K.; Ohno, R.; Morioka, S.; Terao, K. Further study on association of 5SrRNA-L5 protein complex and methionyl-tRNA to methionyl-tRNA synthetase in the macromolecular aminoacyl-tRNA synthetase complex (1996), J. Biochem., 120, 869-880.
[Delange 1971] Delange, R.J.; Smith, E.L. Leucine aminopeptidase and other N-terminal exopeptidases (1971), The Enzymes, 2nd Ed. (Boyer, P. D. , Lardy, H. , Myrbäck, K. , eds. ), 3, 81-118.
[Appel 1974] Appel, W. Aminopeptidasen und Aminosaeurearylamidasen (1974), Methods Enzym. Anal. , 3rd Ed. (Bergmeyer, H. U. , ed. ), 1, 987-1015.
[Prescott 1976] Prescott, J.M.; Wilkes, S.H. Aeromonas aminopeptidase (1976), Methods Enzymol., 45, 530-543.
[Ichishima 1989] Ichishima, E.; Yamagata, Y.; Chiba, H.; Sawaguchi, K.; Tanaka, T. Soluble and bound forms of aminopeptidase in hen's egg yolk (1989), Agric. Biol. Chem., 53, 1867-1872.
[Ludewig 1987] Ludewig, M.; Fricke, B.; Aurich, H. Leucine aminopeptidase in intracytoplasmic membranes of Acinetobacter calcoaceticus (1987), J. Basic Microbiol., 27, 557-563.
[Lauffart 1988] Lauffart, B.; McDermott, J.; Gibson, A.; Mantle, D. Purification and characterization of leucine aminopeptidase from human cerebral cortex (1988), Biochem. Soc. Trans., 16, 850-851.
[Conlan 1986] Conlan, J.W.; Baskerville, A.; Ashworth, L.A.E. Separation of Legionella pneumophila proteases and purification of a protease which produces lesions like those of Legionnaires' disease in guinea pig lung (1986), J. Gen. Microbiol., 132, 1565-1574.
[Kohno 1986] Kohno, H.; Kanda, S.; Kanno, T. Immunoaffininty purification and characterization of leucine aminopeptidase from human liver (1986), J. Biol. Chem., 61, 10744-10748.
[Vitale 1986] Vitale, L.; Renko, M.; Lenarcic, B.; Turk, V.; Pokorny, M. Streptomyces rimosus extracellular proteases (1986), Appl. Microbiol. Biotechnol., 23, 449-455.
[Oettgen 1985] Oettgen, H.C.; Taylor, A. Purification, preliminary characterization, and immunological comparison of hog lens leucine aminopeptidase (EC 3.4.11.1) with hog kidney and beef lens aminopeptidase (1985), Anal. Biochem., 146, 238-245.
[Kohno 1985] Kohno, H.; Kanno, T. Properties and activities of aminopeptidases in normal and mitogen-stimulated human lymphocytes (1985), Biochem. J., 226, 59-65.
[Andersson 1985] Andersson, L.; MacNeela, J.; Wolfenden, R. Use of secondary isotope effects and varying pH to investigate the mode of binding of inhibitory aldehydes by leucine aminopeptidase (1985), Biochemistry, 24, 330-333.
[Taylor 1984] Taylor, A.; Volz, K.W.; Lipscomb, W.N.; Takemoto, L.J. Leucine aminopeptidase from bovine lens and hog kidney (1984), J. Biol. Chem., 259, 14757-14761.
[Harris 1992] Harris, C.A.; Hunte, B.; Krauss, M.R.; Taylor, A.; Epstein, L.B. Induction of leucine aminopeptidase by interferon-gamma (1992), J. Biol. Chem., 267, 6865-6869.
[Machuga 1984] Machuga, E.J.; Ives, D.H. Isolation and characterization of an aminopeptidase from Lactobacillus acidophilus (1984), Biochim. Biophys. Acta, 789, 26-36.
[Taylor 1982] Taylor, A.; Sawan, S.; James, T.L. Structural aspects of the inhibitor complex formed by N-(leucyl)-o-aminobenzenesulfonate and manganese with Zn2+-Mn2+ leucine aminopeptidase (EC 3.4.11.1) (1982), J. Biol. Chem., 257, 11571-11576.
[Taylor 1981] Taylor, A.; Tisdell, F.E.; Carpenter, F.H. Leucine aminopeptidase (bovine lense): Synthesis and kinetic properties of ortho-, meta-, and para-substituted leucyl-anilides (1981), Arch. Biochem. Biophys., 210, 90-97.
[Ledeme 1981] Ledeme, N.; Hennon, G.; Vincent-Fiquet, O.; Plaquet, R. Purification and enzymatic properties of an L-leucine aminopeptidase from swine liver (1981), Biochim. Biophys. Acta, 660, 262-270.
[Van Loon-Klaassen 1980] Van Loon-Klaassen, L.A.H.; Cuypers, H.T.; van Westreenen, H.; de Jong, W.W.; Bloemendal, H. The primary stucture of bovine lens leucine aminopeptidase (1980), Biochem. Biophys. Res. Commun., 95, 334-341.
[Wiersma 1978] Wiersma, M.; Versteegh, G.; Assink, H.A.; Welling, G.W.; Harder, W. Purification and some properties of two extracellular proteolytic enzymes produced by Vibrio SA1 (1978), Antonie van Leeuwenhoek, 44, 157-169.
[Foissy 1978] Foissy, H. Some properties of aminopeptidase from Brevibacterium linens (1978), FEMS Microbiol. Lett., 3, 207-210.
[Nakadai 1973a] Nakadai, T.; Nasuno, S.; Iguchi, N. Purification and properties of leucine aminopeptidase I from Aspergillus oryzae (1973), Agric. Biol. Chem., 37, 757-765.
[Nakadai 1973b] Nakadai, T.; Nasuno, S.; Iguchi, N. Purification and properties of leucine aminopeptidase II from Aspergillus oryzae (1973), Agric. Biol. Chem., 37, 767-774.
[Stuart 1996] Stuart, D.D.; Doughty, M.J. In vitro UVB irradiation of bovine crystalline lens causes cell damage and reduction in leucine aminopeptidase activity in lens epithelium (1996), J. Photochem. Photobiol. B, Biol., 32, 81-87.
[Nakadai 1973c] Nakadai, T.; Nasuno, S.; Iguchi, N. Purification and properties of aminopeptidase III from Aspergillus oryzae (1973), Agric. Biol. Chem., 37, 775-782.
[Nakadai 1977] Nakadai, S.; Nasuno, S. Purification and properties of leucine aminopeptidase IV from Aspergillus oryzae (1977), Agric. Biol. Chem., 41, 1657-1666.
[Hanson 1976] Hanson, H.; Frohne, M. Crystalline leucine aminopeptidase from lens (1976), Methods Enzymol., 45, 504-521.
[Mikkonen 1992] Mikkonen, A. Purification and characterization of leucine aminopeptidase from kidney bean cotyledons (1992), Physiol. Plant., 84, 393-398.
[Cherry 1973] Cherry, J.P.; Ory, R.L. Electrophoretic characterization of six selected enzymes of peanut cultivars (1973), Phytochemistry, 12, 283-289.
[Jones 1972] Jones, D.D.; Williams, G.; Prochazka, B. Multiple molecular forms of enzymes hydrolyzing L-leucyl-beta-naphtylamide during gestation (1972), Enzymologia, 43, 325-332.
[Light 1972] Light, A. Leucine aminopeptidase in sequence determination of peptides (1972), Methods Enzymol., 25B, 253-262.
[Himmelhoch 1970] Himmelhoch, S.R. Leucine aminopeptidase from swine kidney (1970), Methods Enzymol., 19, 508-513.
[Himmelhoch 1969] Himmelhoch, S.R. Leucine aminopeptidase: A zinc metalloenzyme (1969), Arch. Biochem. Biophys., 134, 597-602.
[Hanson 1967] Hanson, H.; Glaesser, D.; Ludewig, M.; Mannfeldt, H.G.; John, M.; Nesvadba, H. Struktur- und Wirkungsidentitaet der Leucinaminopeptidase aus Schweinenieren und Rinderaugenlinsen und Vergleich mit der Partikelaminopeptidase aus Schweinenieren (1967), Hoppe-Seyler's Z. Physiol. Chem., 348, 689-704.
[Kretschmer 1968a] Kretschmer, K.; Hanson, H. Kristallisierte Leucinaminopeptidase aus Rinderaugenlinsen (1968), Hoppe-Seyler's Z. Physiol. Chem., 349, 831-845.
[Kretschmer 1968b] Kretschmer, K. Kristallisierte Leucinaminopeptidase aus Rinderaugenlinsen (1968), Hoppe-Seyler's Z. Physiol. Chem., 349, 846-856.
[Hanson 1965] Hanson, H.; Glaesser, D.; Kirschke, H. Leucinaminopeptidase aus Rinderaugenlinsen (1965), Hoppe-Seyler's Z. Physiol. Chem., 340, 107-125.
[Kretschmer 1965] Kretschmer, K.; Hanson, H. Kristallisierte Leucinaminopeptidase aus Rinderaugenlinsen (1965), Hoppe-Seyler's Z. Physiol. Chem., 340, 126-137.
[Bartling 1994] Bartling, D.; Nosek, J. Molecular and immunological characterization of leucine aminopeptidase in Arabidopsis thaliana: A new antibody suggests a semi-constitutive regulation of aphylogenetically old enzyme (1994), Plant Sci., 9, 199-209.
[Kim 1993a] Kim, H.; Lipscomb, W.N. X-ray crystallographic determination of the structure of bovine lens leucine aminopeptidase complexed with amastatin: Formulation of a catalytic mechanism featuring a gem-diolate transition state (1993), Biochemistry, 32, 8465-8478.
[Straeter 1995] Straeter, N.; Lipscomb, W.N. Two-metal ion mechanism of bovine lens leucine aminopeptidase: Active site solvent structure and binding mode of L-leucinal, a gem-diolate transition state analogue, by x-ray crystallography (1995), Biochemistry, 34, 14792-14800.
[Gu 1999] Gu, Y.Q.; Holzer, F.M.; Walling, L. Overexpression, purification and biochemical characterization of the wound-induced leucine aminopeptidase of tomato (1999), Eur. J. Biochem., 263, 726-735.
[Kim 1993b] Kim, H.; Libscomb, W.N. Differentiation and identification of the two catalytic metal binding sites in bovine lens leucine aminopeptidase by x-ray crystallography (1993), Proc. Natl. Acad. Sci. USA, 90, 5006-5010.
[Burley 1991] Burley, S.K.; David, P.R.; Lipscomb, W.N. Leucine aminopeptidase: Bestatin inhibition and a model for enzyme-catalyzed peptide hydrolysis (1991), Proc. Natl. Acad. Sci. USA, 88, 6916-6920.
[Kam 1990] Kam, J.; Jaswal, V.M.S; Mahmmood, A. Kinetic properties of gamma-glutamyltranspeptidase and leucineaminopeptidase in developing rat intestine: Effect of hormones (1990), Indian J. Exp. Biol., 28, 18-22.
[Sankievicz 1999] Sankievicz, D.; Colepicolo, P. A new member of the leucyl aminopeptidase family purified and identified from a marine unicellular algae (1999), Biochem. Biophys. Res. Commun., 262, 557-561.
[Kumagai 1991] Kumagai, Y.; Watanabe, Y.; Fujimoto, Y. Purification and characterization of leucine-specific aminopeptidase from the soluble fraction of human placenta (1991), Biochem. Med. Metab. Biol., 46, 110-118.
[Xu 1990] Xu, Y.Z.; Shawar, S.M.; Dresden, M.H. Schistosoma mansoni: Purification and characterization of a membrane-associated leucine aminopeptidase (1990), Exp. Parasitol., 70, 124-133.
[Acosta 1998] Acosta, D.; Goni, F.; Carmona, C. Characterization and partial purification of a leucine aminopeptidase from Fasciola hepatica (1998), J. Parasitol., 84, 1-7.
[Lee 1998] Lee, G.D.; Chun, S.S.; Kho, Y.H.; Chun, H.K. Purification and properties of an extracellular leucine aminopeptidase from the Bacillus sp. N2 (1998), J. Appl. Microbiol., 84, 561-566.
[Gibson 1991] Gibson, A.M.; Biggins, J.A.; Lauffart, B.; Mantle, D.; McDermott, J.R. Human brain leucyl aminopeptidase: Isolation, characterization and specificity against some neuropeptide (1991), Neuropeptides, 19, 163-168.
[Jösch 2003] Jösch, C.; Klotz, L.O.; Sies, H. Identification of cytosolic leucyl aminopeptidase (EC 3.4.11.1) as the major cysteinylglycine-hydrolysing activity in rat liver (2003), Biol. Chem., 384, 213-218.
[Erhardt 2002] Erhardt, S.; Weston, J. Development of a working model of the active site in bovine lens leucine aminopeptidase: a density functional investigation (2002), ChemBioChem, 3, 101-104.
[Bozic 2003] Bozic, N.; Vuicic, Z.; Nenadovic, V.; Ivanovic, J. Partial purification and characterization of midgut leucyl aminopeptidase of Morimus funereus (coleoptera: cerambycidae) larvae (2003), Comp. Biochem. Physiol. B, 134, 231-241.
[Donald 2003] Donald, K.M.; Day, A.J.; Smerdon, G.R.; Cross, L.J.; Hawkins, A.J.S. Quantification of gene transcription and enzyme activity for functionally important proteolytic enzymes during early development in the Pacific oyster Crassostrea gigas (2003), Comp. Biochem. Physiol. B, 136, 383-392.
[Khan 2000] Khan, A.R.; Nirasawa, S.; Kaneko, S.; Shimonishi, T.; Hyashi, K. Characterization of a solvent resistant and thermostable aminopeptidase from the hyperthermophilic bacterium, Aquifex aeolicus (2000), Enzyme Microb. Technol., 27, 83-88.
[Gu 2000] Gu, Y.Q.; Walling, L.L. Specificity of the wound-induced leucine aminopeptidase (LAP-A) of tomato. Activity on dipeptide and tripeptide substrates (2000), Eur. J. Biochem., 267, 1178-1187.
[Hattori 2000] Hattori, A.; Kitatani, K.; Matsumoto, H.; Miyazawa, S.; Rogi, T.; Tsuruoka, N.; Mizutani, S.; Natori, Y.; Tsujimoto, M. Characterization of recombinant human adipocyte-derived leucine aminopeptidase expressed in chinese hamster ovary cells (2000), J. Biochem., 128, 755-762.
[Karadzic 2002] Karadzic, I.; Izrael, L.; Gojgic-Cvijovic, G.; Vujcic, Z. Leucine aminopeptidase from Streptomyces hygroscopicus is controlled by a low molecular weight inhibitor (2002), J. Biosci. Bioeng., 94, 309-314.
[Grembecka 2003] Grembecka, J.; Mucha, A.; Cierpicki, T.; Kafarski, P. The most potent organophosphorus inhibitors of leucine aminopeptidase. Structure-based design, chemistry, and activity (2003), J. Med. Chem., 46, 2641-2655.
[Van den Tweel 1993] Van den Tweel, W.J.J.; van Dooren, T.J.G.M.; de Jonge, P.H.; Kaptein, B.; Duchateau, A.L.L.; Kamphuis, J. Ochrobacterium anthropi NCIMB 40321: a new biocatalyst with broad-spectrum L-specific amidase activity (1993), Appl. Microbiol. Biotechnol., 39, 296-300.
[Mitsui 2004] Mitsui, T.; Nomura, S.; Itakura, A.; Mizutani, S. Role of aminopeptidases in the blood pressure regulation (2004), Biol. Pharm. Bull., 27, 768-771.
[Hattori 2004] Hattori, A.; Tsujimoto, M. Processing of antigenic peptides by aminopeptidases (2004), Biol. Pharm. Bull., 27, 777-780.
[Arima 2000] Arima, K.; Uchikoba, T.; Shimada, M.; Yonezawa, H.; Kaneda, M. Purification and some properties of an aminopeptidase from the seeds of Cannabis sativa (2000), Biosci. Biotechnol. Biochem., 64, 1055-1057.
[Yamazaki 2004] Yamazaki, T.; Akada, T.; Niizeki, O.; Suzuki, T.; Miyashita, H.; Sato, Y. Puromycin-insensitive leucyl-specific aminopeptidase (PILSAP) binds and catalyzes PDK1, allowing VEGF-stimulated activation of S6K for endothelial cell proliferation and angiogenesis (2004), Blood, 104, 2345-2352.
[Dopido 2004] Dopido, R.; Rodriguez, C.; Gomez, T.; Acosta, N.G.; Diaz, M. Isolation and characterization of enterocytes along the intestinal tract of the gilthead seabream (Sparus aurata L.) (2004), Comp. Biochem. Physiol. A, 139, 21-31.
[Goto 2006] Goto, Y.; Hattori, A.; Ishii, Y.; Tsujimoto, M. Reduced activity of the hypertension-associated Lys528Arg mutant of human adipocyte-derived leucine aminopeptidase (A-LAP)/ER-aminopeptidase-1 (2006), FEBS Lett., 580, 1833-1838.
[Harata 2006] Harata, T.; Ando, H.; Iwase, A.; Nagasaka, T.; Mizutani, S.; Kikkawa, F. Localization of angiotensin II, the AT1 receptor, angiotensin-converting enzyme, aminopeptidase A, adipocyte-derived leucine aminopeptidase, and vascular endothelial growth factor in the human ovary throughout the menstrual cycle (2006), Fertil. Steril., 86, 433-439.
[Pokharel 2006] Pokharel, D.R.; Rai, R.; Kumar, P.; Chaturvedi, C.M.; Rathaur, S. Tissue localization of collagenase and leucine aminopeptidase in the bovine filarial parasite Setaria cervi (2006), Filaria J., 5, DOI:10.1186/1475-2883-5-7.
[Straeter 2004a] Straeter, N.; Lipscomb, W.N. Leucine aminopeptidase (2004), Handbook of Metalloproteins (Messerschmidt, A. ; Huber R. Wieghardt, K. ; Poulos, T. , eds. ) Wiley, 3, 199-207.
[Straeter 2004b] Straeter, N.; Lipscomb, W.N. Leucyl aminopeptidase (animal) (2004), Handbook of Proteolytic Enzymes (2nd Edition), 1, 896-901.
[Walling 2004] Walling, L.L. Leucyl aminopeptidase (plant) (2004), Handbook of Proteolytic Enzymes (2nd Edition), 1, 901-905.
[McCarthy 2004] McCarthy, E.; Stack, C.; Donnelly, S.M.; Doyle, S.; Mann, V.H.; Brindley, P.J.; Stewart, M.; Day, T.A.; Maule, A.G.; Dalton, J.P. Leucine aminopeptidase of the human blood flukes, Schistosoma mansoni and Schistosoma japonicum (2004), Int. J. Parasitol., 34, 703-714.
[Shibata 2005] Shibata, T.; Motomura, J.; Yamaguchi, K.; Kiriyama, T.; Fujii, A.; Hama, Y.; Nakamura, T. Distribution of digestive enzymes in the rabbitfish Siganus fuscescens (2005), ITE Lett. Batteries New Technol. Med., 6, 368-371.
[Fricke 1993] Fricke, B.; Aurich, H. Periplasmic aminopeptidases in Acinetobacter calcoaceticus and Pseudomonas aeruginosa (1993), J. Basic Microbiol., 33, 291-299.
[Jensch 1997] Jensch, T.; Fricke, B. Localization of alanyl aminopeptidase and leucyl aminopeptidase in cells of Pseudomonas aeruginosa by application of different methods for periplasm release (1997), J. Basic Microbiol., 37, 115-128.
[Cahan 2001] Cahan, R.; Axelrad, I.; Safrin, M.; Ohmann, D.E.; Kessler, E. A secreted aminopeptidase of Pseudomonas aeruginosa (2001), J. Biol. Chem., 276, 43645-43652.
[Gardiner 2006] Gardiner, D.L.; Trenholme, K.R.; Skinner-Adams, T.S.; Stack, C.M.; Dalton, J.P. Overexpression of leucyl aminopeptidase in Plasmodium falciparum parasites. Target for the antimalarial activity of bestatin (2006), J. Biol. Chem., 281, 1741-1745.
[Abouel-Nour 2005] Abouel-Nour, M.F.; Lotfy, M.; El-Kady, I.; El-Shahat, M.; Doughty, B.L. Localization of leucine aminopeptidase in the Schistosoma mansoni eggs and in liver tissue from infected mice (2005), J. Egypt. Soc. Parasitol., 35, 147-156.
[Millership 2002] Millership, J.J.; Chappell, C.; Okhuysen, P.C.; Snowden, K.F. Characterization of aminopeptidase activity from three species of microsporidia: Encephalitozoon cuniculi, Encephalitozoon hellem, and Vittaforma corneae (2002), J. Parasitol., 88, 843-848.
[Syros 2005] Syros, T.; Yupsanis, T.; Petkou, D.; Economou, A.S. Protein, leucine aminopeptidase, esterase, acid phosphatase and photosynthetic responses of oleander (Nerium oleander L.) during cold acclimation and freezing treatments (2005), J. Plant Physiol., 162, 886-894.
[Nampoothiri 2005] Nampoothiri, K.M.; Nagy, V.; Kovacs, K.; Szakacs, G.; Pandey, A. L-Leucine aminopeptidase production by filamentous Aspergillus fungi (2005), Lett. Appl. Microbiol., 41, 498-504.
[Ochanda 2000] Ochanda, J.O.; Oduor, E.A.C.; Galun, R.; Imbuga, M.O.; Mumcuoglu, K.Y. Partial purification of the aminopeptidase from the midgut of the human body louse, Pediculus humanus humanus (2000), Physiol. Entomol., 25, 242-246.
[Ogiwara 2005] Ogiwara, N.; Amano, T.; Satoh, M.; Shioi, Y. Leucine aminopeptidase from etiolated barley seedlings: characterization and partial purification of isoforms (2005), Plant Sci., 168, 575-581.
[Pokharel 2008] Pokharel, D.R.; Rathaur, S. Purification and characterization of a leucine aminopeptidase from the bovine filarial parasite Setaria cervi (2008), Acta Trop., 106, 1-8.
[Witek 2007] Witek, B.; Ochwanowska, E.; Baranowska, D.; Kolataj, A. The effect of selection for body weight on the activity of lysosomal enzymes in the liver and kidney of mice (2007), Anim. Sci. Pap. Rep., 25, 119-125.
[Tibaldi 2006] Tibaldi, E.; Hakim, Y.; Uni, Z.; Tulli, F.; de Francesco, M.; Luzzana, U.; Harpaz, S. Effects of the partial substitution of dietary fish meal by differently processed soybean meals on growth performance, nutrient digestibility and activity of intestinal brush border enzymes in the European sea bass (Dicentrarchus labrax) (2006), Aquaculture, 261, 182-193.
[Kvale 2007] Kvale, A.; Mangor-Jensen, A.; Moren, M.; Espe, M.; Hamre, K. Development and characterisation of some intestinal enzymes in Atlantic cod (Gadus morhua L.) and Atlantic halibut (Hippoglossus hippoglossus L.) larvae (2007), Aquaculture, 264, 457-468.
[Albrecht 2006] Albrecht, S.; Defoin, A.; Salomon, E.; Tarnus, C.; Wetterholm, A.; Haeggstroem, J.Z. Synthesis and structure activity relationships of novel non-peptidic metallo-aminopeptidase inhibitors (2006), Bioorg. Med. Chem., 14, 7241-7257.
[Rueda 2007] Rueda, E.; Leon, M.; Castaneda, M.; Mendez, A.; Michelangeli, C. Effects of concanavalin A on intestinal brush border enzyme activity in broiler chickens (2007), Br. Poult. Sci., 48, 696-702.
[Korenova 2007] Korenova, M.; Stano, J.; Micieta, K.; Blanarikova, V. Identification and determination of aminopeptidase activities secreted by lemon balm (2007), Chem. Nat. Compd., 43, 201-204.
[Bozic 2008] Bozic, N.; Ivanovic, J.; Nenadovic, V.; Bergstroem, J.; Larsson, T.; Vujcic, Z. Purification and properties of major midgut leucyl aminopeptidase of Morimus funereus (Coleoptera, Cerambycidae) larvae (2008), Comp. Biochem. Physiol. B, 149, 454-462.
[Parra 2007] Parra, A.M.; Rosas, A.; Lazo, J.P.; Viana, M.T. Partial characterization of the digestive enzymes of Pacific bluefin tuna Thunnus orientalis under culture conditions (2007), Fish Physiol. Biochem., 33, 223-231.
[Abe 2006] Abe, M.; Sato, Y. Puromycin insensitive leucyl-specific aminopeptidase (PILSAP) is required for the development of vascular as well as hematopoietic system in embryoid bodies (2006), Genes Cells, 11, 719-729.
[Fernandes 2006] Fernandes, V.L.; Bhasin, D.K.; Rana, S.V. Study of enzyme activities in the descending part of the duodenum in patients of duodenal ulcer (2006), Indian J. Clin. Biochem., 21(1), 169-172.
[Suzuki 2007] Suzuki, T.; Abe, M.; Miyashita, H.; Kobayashi, T.; Sato, Y. Puromycin insensitive leucyl-specific aminopeptidase (PILSAP) affects RhoA activation in endothelial cells (2007), J. Cell. Physiol., 211, 708-715.
[Hsu 2006] Hsu, C.; Huang, Y.; Yin, M.; Lin, S. Effect of yam (Dioscorea alata compared to Dioscorea japonica) on gastrointestinal function and antioxidant activity in mice (2006), J. Food Sci., 71, S513-S516.
[Shin 2008] Shin, E.; Seifert, U.; Urban, S.; Truong, K.; Feinstone, S.M.; Rice, C.M.; Kloetzel, P.; Rehermann, B. Proteasome activator and antigen-processing aminopeptidases are regulated by virus-induced type I interferon in the hepatitis C virus-infected liver (2008), J. Interferon Cytokine Res., 27, 985-990.
[Skinner-Adams 2007] Skinner-Adams, T.S.; Lowther, J.; Teuscher, F.; Stack, C.M.; Grembecka, J.; Mucha, A.; Kafarski, P.; Trenholme, K.R.; Dalton, J.P.; Gardiner, D.L. Identification of phosphinate dipeptide analog inhibitors directed against the Plasmodium falciparum M17 leucine aminopeptidase as lead antimalarial compounds (2007), J. Med. Chem., 50, 6024-6031.
[Mishra 2006] Mishra, S.; Dubey, R.S. Inhibition of ribonuclease and protease activities in arsenic exposed rice seedlings: role of proline as enzyme protectant (2006), J. Plant Physiol., 163, 927-936.
[Siringan 2006] Siringan, P.; Raksakulthai, N.; Yongsawatdigul, J. Source and changes of proteinase activities of Indian anchovy (Stolephorus spp.) during fish sauce fermentation (2006), J. Sci. Food Agric., 86, 1970-1976.
[Zhao 2006] Zhao, G.M.; Wang, Y.L.; Tian, W.; Zhou, G.H.; Xu, X.L.; Liu, Y.X. Changes in arginyl and leucyl aminopeptidase activities in biceps femoris along Jinhua ham processing (2006), Meat Sci., 74, 450-458.
[Jung 2006] Jung, K.; Ahn, K.; Chae, C. Decreased activity of brush border membrane-bound digestive enzymes in small intestines from pigs experimentally infected with porcine epidemic diarrhea virus (2006), Res. Vet. Sci., 81, 310-315.
[Tholander 2007] Tholander, F.; Haeggstroem, J.Z. Assay for rapid analysis of the tri-peptidase activity of LTA4 hydrolase (2007), Proteins, 67, 1113-1118.
[Kawai 2009] Kawai, M.; Araragi, K.; Shimizu, Y.; Hara, Y. Identification of placental leucine aminopeptidase and triton-slowed aminopeptidase N in serum of pregnant women (2009), Clin. Chim. Acta, 400, 37-41.
[Wu 2008] Wu, G.P.; Cao, M.J.; Chen, Y.; Liu, B.X.; Su, W.J. Leucine aminopeptidase from red sea bream (Pagrus major) skeletal muscle: purification, characterization, cellular location, and tissue distribution (2008), J. Agric. Food Chem., 56, 9653-9660.
[Alasbahi 2008] Alasbahi, R.; Melzig, M.F. Screening of some Yemeni medicinal plants for inhibitory activity against peptidases (2008), Pharmazie, 63, 86-88.
[Huang 2009] Huang, H.; Tanaka, H.; Hammock, B.D.; Morisseau, C. Novel and highly sensitive fluorescent assay for leucine aminopeptidases (2009), Anal. Biochem., 391, 11-16.
[Maric 2009] Maric, S.; Donnelly, S.M.; Robinson, M.W.; Skinner-Adams, T.; Trenholme, K.R.; Gardiner, D.L.; Dalton, J.P.; Stack, C.M.; Lowther, J. The M17 leucine aminopeptidase of the malaria parasite Plasmodium falciparum: importance of active site metal ions in the binding of substrates and inhibitors (2009), Biochemistry, 48, 5435-5439.
[Vujcic 2010] Vujcic, Z.; Loncar, N.; Dojnov, B.; Milovanovic, A.; Vujcic, M.; Bozic, N. Characterisation of leucyl aminopeptidase from Solanum tuberosum tuber (2010), Food Chem., 121, 418-423.
[Laslo 2009] Laslo, A.C.; Ganea, E.; Obinger, C. Refolding of hexameric porcine leucine aminopeptidase using a cationic detergent and dextrin-10 as artificial chaperones (2009), J. Biotechnol., 140, 162-168.
[Hatta 2009] Hatta, T.; Tsuji, N.; Miyoshi, T.; Alim, M.A.; Islam, M.K.; Fujisaki, K. Leucine aminopeptidase in the ixodid tick Haemaphysalis longicornis: endogenous expression profiles in midgut (2009), J. Vet. Med. Sci., 71, 589-594.
[Jia 2010] Jia, H.; Nishikawa, Y.; Luo, Y.; Yamagishi, J.; Sugimoto, C.; Xuan, X. Characterization of a leucine aminopeptidase from Toxoplasma gondii (2010), Mol. Biochem. Parasitol., 170, 1-6.
[Hatta 2010] Hatta, T.; Tsuji, N.; Miyoshi, T.; Islam, M.K.; Alim, M.A.; Yamaji, K.; Anisuzzaman, K.; Fujisaki, K. Leucine aminopeptidase, HlLAP, from the ixodid tick Haemaphysalis longicornis, plays vital roles in the development of oocytes (2010), Parasitol. Int., 59, 286-289.
[Lin 2010] Lin, S.; Chen, L.; Wen, C.; Chu, W. Extracellular leucine aminopeptidase produced by Aspergillus oryzae LL1 and LL2 (2010), Afr. J. Microbiol. Res., 4, 158-168.
[Yoon 2011] Yoon, H.Y.; Shim, S.H.; Baek, L.J.; Hong, J.I. Small-molecule probe using dual signals to monitor leucine aminopeptidase activity (2011), Bioorg. Med. Chem. Lett., 21, 2403-2405.
[Matsushita-Morita 2011] Matsushita-Morita, M.; Tada, S.; Suzuki, S.; Hattori, R.; Marui, J.; Furukawa, I.; Yamagata, Y.; Amano, H.; Ishida, H.; Takeuchi, M.; Kashiwagi, Y.; Kusumoto, K. Overexpression and characterization of an extracellular leucine aminopeptidase from Aspergillus oryzae (2011), Curr. Microbiol., 62, 557-564.
[Premarathne 2010] Premarathne, A.A.; Leung, D.W. Characterization of activity of a potential food-grade leucine aminopeptidase from kiwifruit (2010), Enzyme Res., 2010, 517283.
[Ye 2011] Ye, X.; Ng, T. Purification and characterisation of a leucine aminopeptidase from Lactococcus lactis subsp. lactis cultured in skim milk (2011), Int. Dairy J., 21, 501-503.
[Georgiadou 2010] Georgiadou, D.; Hearn, A.; Evnouchidou, I.; Chroni, A.; Leondiadis, L.; York, I.A.; Rock, K.L.; Stratikos, E. Placental leucine aminopeptidase efficiently generates mature antigenic peptides in vitro but in patterns distinct from endoplasmic reticulum aminopeptidase 1 (2010), J. Immunol., 185, 1584-1592.
[Waditee-Sirisattha 2011] Waditee-Sirisattha, R.; Shibato, J.; Rakwal, R.; Sirisattha, S.; Hattori, A.; Nakano, T.; Takabe, T.; Tsujimoto, M. The Arabidopsis aminopeptidase LAP2 regulates plant growth, leaf longevity and stress response (2011), New Phytol., 191, 958-969.
[Chen 2011] Chen, S.; Cao, M.; Su, W.; Wu, G. Purification and characterization of a novel leucine aminopeptidase from the earthworm Eisenia foetida (2011), Process Biochem., 46, 1641-1648.
[Maggioli 2011] Maggioli, G.; Acosta, D.; Silveira, F.; Rossi, S.; Giacaman, S.; Basika, T.; Gayo, V.; Rosadilla, D.; Roche, L.; Tort, J.; Carmona, C. The recombinant gut-associated M17 leucine aminopeptidase in combination with different adjuvants confers a high level of protection against Fasciola hepatica infection in sheep (2011), Vaccine, 29, 9057-9063.
[Modak 2013] Modak, J.K.; Roujeinikova, A. Cloning, purification and preliminary crystallographic analysis of the Helicobacter pylori leucyl aminopeptidase-bestatin complex (2013), Acta Crystallogr. Sect. F, 69, 1011-1014.
[Carroll 2013] Carroll, R.K.; Veillard, F.; Gagne, D.T.; Lindenmuth, J.M.; Poreba, M.; Drag, M.; Potempa, J.; Shaw, L.N. The Staphylococcus aureus leucine aminopeptidase is localized to the bacterial cytosol and demonstrates a broad substrate range that extends beyond leucine (2013), Biol. Chem., 394, 791-803.
[Liew 2013] Liew, S.M.; Tay, S.T.; Puthucheary, S.D. Enzymatic and molecular characterisation of leucine aminopeptidase of Burkholderia pseudomallei (2013), BMC Microbiol., 13, 110.
[Changklungmoa 2012] Changklungmoa, N.; Chaithirayanon, K.; Kueakhai, P.; Meemon, K.; Riengrojpitak, S.; Sobhon, P. Molecular cloning and characterization of leucine aminopeptidase from Fasciola gigantica (2012), Exp. Parasitol., 131, 283-291.
[Hernandez-Moreno 2015] Hernandez-Moreno, A.; Perdomo-Abundez, F.; Perez-Medina Martinez, V.; Luna-Barcenas, G.; Villasenor-Ortega, F.; Perez, N.; Lopez-Morales, C.; Flores-Ortiz, L.; Medina-Rivero, E. Structural and functional characterization of a recombinant leucine aminopeptidase (2015), J. Mol. Catal. B, 113, 39-46.
[Carroll 2012] Carroll, R.K.; Robison, T.M.; Rivera, F.E.; Davenport, J.E.; Jonsson, I.M.; Florczyk, D.; Tarkowski, A.; Potempa, J.; Koziel, J.; Shaw, L.N. Identification of an intracellular M17 family leucine aminopeptidase that is required for virulence in Staphylococcus aureus (2012), Microbes Infect., 14, 989-999.
[Changklungmoa 2013] Changklungmoa, N.; Kueakhai, P.; Riengrojpitak, S.; Chaithirayanon, K.; Chaichanasak, P.; Preyavichyapugdee, N.; Chantree, P.; Sansri, V.; Itagaki, T.; Sobhon, P. Immunization with recombinant leucine aminopeptidase showed protection against Fasciola gigantica in mice (2013), Parasitol. Res., 112, 3653-3659.
[Park 2014] Park, H.; Shim, J.S.; Kim, B.S.; Jung, H.J.; Huh, T.L.; Kwon, H.J. Purpurin inhibits adipocyte-derived leucine aminopeptidase and angiogenesis in a zebrafish model (2014), Biochem. Biophys. Res. Commun., 450, 561-567 .
[Fang 2019] Fang, C.; Zhang, J.; Yang, H.; Peng, L.; Wang, K.; Wang, Y.; Zhao, X.; Liu, H.; Dou, C.; Shi, L.; Zhao, C.; Liang, S.; Li, D.; Wang, X. Leucine aminopeptidase 3 promotes migration and invasion of breast cancer cells through upregulation of fascin and matrix metalloproteinases-2/9 expression (2019), J. Cell. Biochem., 120, 3611-3620 .
[Maggioli 2018] Maggioli, G.; Rinaldi, G.; Giaudrone, I.; Berasain, P.; Tort, J.F.; Brindley, P.J.; Carmona, C. Expression, purification and characterization of two leucine aminopeptidases of the blood fluke, Schistosoma mansoni (2018), Mol. Biochem. Parasitol., 219, 17-23 .
[Valencia 2014] Valencia, J.W.; de Sa, M.F.; Jimenez, A.V. Activity of leucine aminopeptidase of Telchin licus licus an important insect pest of sugarcane (2014), Protein Pept. Lett., 21, 535-541 .
[Shevchenko 2016] Shevchenko, K.; Dulov, S.; Andreeva, L.; Nagaev, I.; Shevchenko, V.; Radilov, A.; Myasoedov, N. Stability of His-Phe-Arg-Trp-Pro-Gly-Pro to leucine aminopeptidase, carboxypeptidase Y, and rat nasal mucus, blood, and plasma (2016), Russ. J. Bioorg. Chem., 42, 153-161 .